Type: small molecule
Organism: Homo sapiens

Curated causal relations that act on it:
MAPDA (N6-Methyl-AMP deaminase) down-regulates the quantity of [this small molecule] by chemical modification.
  Evidence (PMID 29884623; Homo sapiens): We show that Arabidopsis thaliana and human cells require an N6-mAMP deaminase (ADAL, renamed MAPDA) to catabolize N6-mAMP to inosine monophosphate in vivo by hydrolytically removing the aminomethyl group.

Regulated entity: N(6)-methyl-AMP(2-)
Identifier: CHEBI:144842